enabled by CNM1 Scer
GO-CAM causal activity model. Organism: Saccharomyces cerevisiae S288C.
Gene products: CNM1

Activities:
1. protein binding, enabled by CNM1 [direct assay: PMID 34694322]
   occurs in: organelle membrane contact site [PMID 34694322]; nuclear envelope [PMID 34694322]; mitochondrial outer membrane [PMID 34694322]
   part of: organelle localization by membrane tethering [PMID 34694322]